plpp1b (ZFIN:ZDB-GENE-091218-1)
GO-CAM causal activity model. Organism: Danio rerio.

Annotated activities:
- plpp1b acts causally upstream of or within angiogenesis [mutant phenotype: PMID 19389629]